Probable protein E5 (gene E5, UniProt P06927, HMDBP13432)

Organism: Human papillomavirus 16
Specific function: Acts to keep host cells in a proliferation-competent state upon differentiation. Enhances host epidermal growth factor receptor (EGFR) activation after stimulation by EGF by inhibiting EGFR internalization. Induces a redistribution of host caveolin-1 and glycosphingolipid (ganglioside GM1) components of lipid rafts to the plasma membrane. Since GM1s inhibit cytotoxic T-lymphocytes, block immune synapse formation, and enhance proliferative signaling by the EGFR, E5 may enhance immune evasion and cell proliferation via a common mechanism. E5 also alters endosomal pH by interacting with the vacuolar H+-ATPase, which is a proton pump responsible for acidifying cellular organelles. Additionally, E5 prevents transport of the major histocompatibility class I to the cell surface and retains the complex in the Golgi apparatus.
Domains: Papilloma_E5 (PF03025)

Associated metabolites:
Epidermal growth factor

Gene Ontology:
Biological process: negative regulation by symbiont of host apoptotic process; suppression by virus of host antigen processing and presentation of peptide antigen via MHC class I; suppression by virus of host adaptive immune response; virus-host interaction
Cellular component: host cell endoplasmic reticulum membrane; host cell Golgi apparatus; integral to membrane; host cell plasma membrane

References:
PMID 2990099, PMID 2831662, PMID 7690419, PMID 12954209, PMID 15827198, PMID 16823848, PMID 18684816, PMID 19712955